# BDKRB1-CPM complex

Organism: Homo sapiens
Source: CORUM
Cell line: HEK293 cells
Purification: coimmunoprecipitation; fluorescent resonance energy transfer
Reference: PMID 18187413

Carboxypeptidase M (CPM) and the kinin B1 receptor (B1R) are found in the same membrane microdomains, and their heterodimerization on the cell membrane is important for efficient B1R signaling in response to B2R agonists (PMID: 18187413).

Subunits (2):
- CPM (carboxypeptidase M): Carboxypeptidase M
- BDKRB1 (bradykinin receptor B1): B1 bradykinin receptor

Functions: inflammatory response; G protein-coupled receptor signaling pathway
